HTR6: innate immunity interactions
Curated in InnateDB. Organism: Homo sapiens.

HTR6 interacts with COPS5 (physical association). anti tag coimmunoprecipitation, epithelial cell, embryonic kidney cell line, PMID 20093369; affinity chromatography technology, PMID 20093369